Relations of Homo sapiens GALNT13 in Recon X, through Pathway Commons
Pathway Commons derived these pairs by rule from the database's reactions. Any PMIDs belong to those reactions, and may not test the pair.

GALNT13 catalyses a step that follows the step catalysed by SLC35A2 [PMID 8889805, 9010752, 9399569, 9562625, 9765313, 10767557 and 5 more].
GALNT13 catalyses a step that precedes the step catalysed by C1GALT1 [PMID 9765313, 10767557, 11677243, 12417297, 12507512, 12634319 and 1 more]; ENTPD4 [PMID 9556635, 9765313, 10393803, 10767557, 10858452, 12417297 and 3 more]; GCNT1 [PMID 9765313, 9915862, 10767557, 12417297, 12507512, 12634319 and 1 more]; ST6GALNAC1 [PMID 9765313, 10767557, 12417297, 12507512, 12634319, 15147861].
GALNT13 controls consumption of UDP-N-acetyl-D-galactosamine(2-) [PMID 9295285, 9394011, 9765313, 10767557, 12417297, 12507512 and 3 more].
GALNT13 controls production of Tn antigen [PMID 9765313, 10767557, 12417297, 12507512, 12634319, 15147861]; UDP(3-) [PMID 9295285, 9394011, 9765313, 10767557, 12417297, 12507512 and 3 more].